Relations of Homo sapiens RIPK3 in PhosphoSitePlus, through Pathway Commons

RIPK3 controls phosphorylation of DAXX [PMID 12968034, 15128734, 16964243, 18220336, 18669648, 19276368 and 13 more]; DLD [PMID 25814448, 29358703]; MLKL [PMID 22265413, 24703947, 25801023, 26184911, 28758999, 30029665 and 6 more]; TRIM28 [PMID 15302935, 16083285, 16964243, 17287340, 17446864, 17494752 and 84 more].